Type: protein
Organism: Homo sapiens

Curated causal relations that act on it:
- PLK1 (Serine/threonine-protein kinase PLK1) down-regulates the activity of [this protein] by phosphorylation at Ser102 (KHFYRKPsPQAEEML).
  Evidence (PMID 31118282; Homo sapiens, HeLa cell): Purified Plk1 bound to p31comet and phosphorylated it, resulting in the suppression of its activity (with TRIP13) to disassemble checkpoint complexes. We conclude that Plk1 phosphorylates p31 on S102 and on five additional sites. The phosphorylation of the additional sites was possibly not detectable in HeLa cell extracts due to the opposing action of protein phosphatases.

Regulated entity: MAD2L1BP
Identifier: Q15013
Protein name: MAD2L1-binding protein